Automatic matches of the figure's words to Homo sapiens gene names (unchecked): FPGT, NDE1, PI3, NDEL1

Caption: Identification of genes for enzymes in the biosynthetic pathway of sulfated fucan in three brown algae. Gene numbers in each genome are also shown. N.de: Nemacystus decipiens. C.ok: Cladosiphon okamuranus. E.si: Ectocarpus siliculosus.
Paper: Draft genome of the brown alga, Nemacystus decipiens, Onna-1 strain: Fusion of genes involved in the sulfated fucan biosynthesis pathway. Koki Nishitsuji, et al. Sci Rep. 2019;9:4607. PMC6418280, Figure 5
Pathway figure: Identification of genes for enzymes in the biosynthetic pathway of sulfated fucan in three brown algae
